Source: MetaCyc pathway diagram

Processes:
1. O2 + trp => N-formylkynurenine
   catalysed by: tryptophan dioxygenase (needs or is activated by L-ascorbate, heme b) (inhibited by actinomycin D, 3-hydroxy-L-kynurenine, 3-hydroxyanthranilate, hydrogen cyanide); tryptophan dioxygenase (needs or is activated by α-methyltryptophan, heme b) (inhibited by hydroxylamine, indole-3-propanoate, azide, tryptamine, CO, indole, 5-hydroxy-L-tryptophan, hydrogen cyanide); tryptophan 2,3-dioxygenase; IDO; tryptophan dioxygenase (needs or is activated by Cu2+, heme b) (inhibited by CO, hydrogen cyanide); AcmG; KynA
2. H2O + N-formylkynurenine => L-kynurenine + formate + H+
   catalysed by: arylformamidase; kynurenine formamidase II (inhibited by arsenate, Ag+, Zn2+, sulfite, dithionite, Cu2+, Hg2+, fluoride); kynurenine formamidase I (inhibited by fluoride, sulfite, Zn2+, arsenate, Hg2+, Ag+, Cu2+, dithionite); AcmF; KynB (inhibited by EDTA)
3. H+ + O2 + NADPH + L-kynurenine => NADP+ + 3-hydroxy-L-kynurenine + H2O
   catalysed by: kynurenine 3-monooxygenase; SibC; kynurenine 3-monooxygenase [mitochondrial outer membrane] (needs or is activated by FAD [mitochondrial outer membrane]) (inhibited by chloride [mitochondrial outer membrane], PLP [mitochondrial outer membrane], (3-nitrobenzoyl)alanine [mitochondrial outer membrane])
4. H2O + 3-hydroxy-L-kynurenine => 3-hydroxyanthranilate + ala + H+
   catalysed by: kynureninase
5. 3-hydroxyanthranilate + O2 => H+ + aminocarboxymuconate semialdehyde
   catalysed by: NbaC; NbaC (needs or is activated by Fe2+) (inhibited by Zn2+, Cd2+, Cu2+); 3-hydroxyanthranilate 3,4-dioxygenase; 3-HAO (needs or is activated by Fe2+) (inhibited by Cd2+, 3-hydroxybenzoate, Zn2+); BNA1
6. H+ + aminocarboxymuconate semialdehyde => (2Z,4E)-2-amino-6-oxohexa-2,4-dienoate + CO2
   catalysed by: ACMSD (needs or is activated by Fe2+, Co2+) (inhibited by quinolinate, Cr3+, Cd2+, picolinate, Fe3+, Zn2+, kynurenate); NbaD; aminocarboxymuconate-semialdehyde decarboxylase
7. H2O + (2Z,4E)-2-amino-6-oxohexa-2,4-dienoate + NAD+ => (2Z,4E)-2-aminomuconate + H+ + NADH
   catalysed by: CnbD; NbaE; AmnC; 2-aminomuconate semialdehyde dehydrogenase; 2-aminomuconate-semialdehyde dehydrogenase (inhibited by Ni2+, Co2+, Cu2+, Hg2+, p-chloromercuribenzoate); AmnC (inhibited by Ag+, Hg2+, p-chloromercuribenzoate)
8. (2Z,4E)-2-aminomuconate + H2O => (3E)-2-oxohex-3-enedioate + ammonium
   catalysed by: 2-aminomuconate deaminase; NbaF; AmnD (inhibited by Pb2+, Cu2+, Hg2+)
9. NADH + (3E)-2-oxohex-3-enedioate + H+ => 2-oxoadipate + NAD+
10. NAD+ + coenzyme A + 2-oxoadipate => CO2 + glutaryl-CoA + NADH
   catalysed by: probable 2-oxoglutarate dehydrogenase E1 component DHKTD1
11. H+ + glutaryl-CoA + an oxidized electron-transfer flavoprotein => (E)-glutaconyl-CoA + a reduced electron-transfer flavoprotein
   catalysed by: GcdH
12. (E)-glutaconyl-CoA + H+ => crotonyl-CoA + CO2
   catalysed by: GcdH; glutaconyl-CoA decarboxylase (GcdA, GcdB, GcdD, GcdC)
13. crotonyl-CoA + H2O <=> (S)-3-hydroxybutanoyl-CoA
   catalysed by: Crt (inhibited by crotonyl-CoA); crotonase; crotonyl-CoA hydratase/(S)-3-hydroxybutyryl-CoA dehydrogenase; Ech; enoyl-CoA hydratase
14. NAD+ + (S)-3-hydroxybutanoyl-CoA => H+ + acetoacetyl-CoA + NADH
   catalysed by: Hbd; crotonyl-CoA hydratase/(S)-3-hydroxybutyryl-CoA dehydrogenase; MdpX
15. coenzyme A + acetoacetyl-CoA <=> 2 acetyl-CoA
   catalysed by: mitochondrial acetyl-CoA acetyltransferase (needs or is activated by Na+ [mitochondrial matrix], K+ [mitochondrial matrix]); acetyl-CoA acetyltransferase; PhaA; Thl (inhibited by butanoyl-CoA, coenzyme A, 5,5'-dithio-bis-2-nitrobenzoate, iodoacetamide, ATP); Erg10; acetyl-CoA C-acetyltransferase; PhbA; AtoB (inhibited by acetoacetyl-CoA); MvaE (inhibited by coenzyme A); BktB; acetoacetyl-CoA thiolase; cytosolic acetyl-CoA acetyltransferase

This is the pathway L-tryptophan degradation III (eukaryotic)

Identifier: TRYPTOPHAN-DEGRADATION-1
